ACAA1
Organism: Homo sapiens
Identifier: P09110
Protein name: 3-ketoacyl-CoA thiolase, peroxisomal

Regulation collected from pathway and interaction resources:
1. Signalling regulators without a cited paper, each activates ACAA1: PPARA, RXRA, RXRB, RXRG [Wang]

Intercellular roles and location: ecm, extracellular, intracellular